Organism: Coxiella burnetii (strain CbuK_Q154) (Coxiella burnetii (strain Q154))

Member: Bifunctional protein GlmU, gene glmU (CbuK_0055), UniProt B6J965, EC 2.7.7.23, 2.3.1.157
  alpha-D-glucosamine 1-phosphate + acetyl-CoA = N-acetyl-alpha-D-glucosamine 1-phosphate + CoA + H(+) [RHEA:13725]
  N-acetyl-alpha-D-glucosamine 1-phosphate + UTP + H(+) = UDP-N-acetyl-alpha-D-glucosamine + diphosphate [RHEA:13509]
  Cofactors: Mg(2+)
  Location: Cytoplasm
  Function: Catalyzes the last two sequential reactions in the de novo biosynthetic pathway for UDP-N-acetylglucosamine (UDP-GlcNAc). The C-terminal domain catalyzes the transfer of acetyl group from acetyl coenzyme A to glucosamine-1-phosphate (GlcN-1-P) to produce N-acetylglucosamine-1-phosphate (GlcNAc-1-P), which is converted into UDP-GlcNAc by the transfer of uridine 5-monophosphate (from uridine 5-triphosphate), a reaction catalyzed by the N-terminal domain.
  Evidence for the pathway: by sequence model
Member: Lipid-A-disaccharide synthase, gene lpxB (CbuK_1635), UniProt B6J9H1, EC 2.4.1.182
  a lipid X + a UDP-2-N,3-O-bis[(3R)-3-hydroxyacyl]-alpha-D-glucosamine = a lipid A disaccharide + UDP + H(+) [RHEA:67828]
  Function: Condensation of UDP-2,3-diacylglucosamine and 2,3-diacylglucosamine-1-phosphate to form lipid A disaccharide, a precursor of lipid A, a phosphorylated glycolipid that anchors the lipopolysaccharide to the outer membrane of the cell.
  Evidence for the pathway: by sequence model
Member: UDP-3-O-acylglucosamine N-acyltransferase, gene lpxD (CbuK_1437), UniProt B6J8K9, EC 2.3.1.191
  a UDP-3-O-[(3R)-3-hydroxyacyl]-alpha-D-glucosamine + a (3R)-hydroxyacyl-[ACP] = a UDP-2-N,3-O-bis[(3R)-3-hydroxyacyl]-alpha-D-glucosamine + holo-[ACP] + H(+) [RHEA:53836]
  Function: Catalyzes the N-acylation of UDP-3-O-acylglucosamine using 3-hydroxyacyl-ACP as the acyl donor. Is involved in the biosynthesis of lipid A, a phosphorylated glycolipid that anchors the lipopolysaccharide to the outer membrane of the cell.
  Evidence for the pathway: by sequence model

Pathway: LPS lipid A biosynthesis (bacterial outer membrane biogenesis) in Coxiella burnetii (strain CbuK_Q154) (Coxiella burnetii (strain Q154)).
